Pathway figure: Macrophage Extracellular Traps Exacerbate Secondary Spinal Cord Injury by Modulating Macrophage/Microglia Polarization via LL37/P2X7R/NFKB Signaling Pathway
Paper: Macrophage Extracellular Traps Exacerbate Secondary Spinal Cord Injury by Modulating Macrophage/Microglia Polarization via LL37/P2X7R/NF-κB Signaling Pathway. Chengyi Zhang, et al. Oxid Med Cell Longev. 2022;2022:9197940. PMC9713475, F7
Automatic matches of the figure's words to Homo sapiens gene names (unchecked): ETV3, NFKB1, CORD1, CD68, IL1A, IL1B, IL10

Caption: Interactions between macrophage infiltrated in the injured area and macrophage/microglia. 7 days after SCI, most of the locally infiltrated macrophages/microglia express the M1 phenotype and secrete a large number of proinflammatory factors such as IL-1β, which aggravate the local inflammation of the injury. In recent works, we found that macrophages infiltrated in the spinal cord injured area can release Met. It may be a key factor in the M1 polarization of macrophage/microglia. This happens through LL37 triggering downstream NF-κB proinflammatory pathway via the activation of the P2X7R. However, limiting the number of Mets by using DNase I can promote the M2 polarization of macrophage/microglia and the release of anti-inflammatory factors such as IL-10. Therefore, Mets can be a new target for the treatment of SCI. SCI: spinal cord injury; IL: interleukin. Met: macrophage extracellular trap. P2X7R: P2X purinoreceptor 7.
